Pathway figure: Prostaglandin biosynthetic pathway
Paper: Prostaglandins in Marine Organisms: A Review. Federica Di Costanzo, et al. Mar Drugs. 2019 Jul;17(7):428. PMC6669704, Figure 1
Possible Homo sapiens genes, matched automatically to the figure's text: MT-CO2, MT-CO1, C2, PTGIS, PTGDS, PGD

Caption: Prostaglandin biosynthetic pathway. Enzymes involved in the pathway are reported next to the arrows. For the abbreviation, refer to the text. Modified from [].
